Pathway figure: Endocannabinoid System in Neurodegenerative Disorders
Paper: Endocannabinoid System in Neurodegenerative Disorders. Balapal S. Basavarajappa, et al. J Neurochem. ;142(5):624-648. PMC5669051, F4
Text mining of the figure suggests these Homo sapiens genes: GAA, AMT, LPA, GIP, PTPN22

Caption: A. Stimulation of AC and PKA potentiates the N-acyltransferase (Ca2+-dependent transacylase, CDTA). An arachidonic acid chain is transferred by CDTA from the sn-1 position of a phospholipid to the primary amine of phosphatidylethanolamine, in a Ca2+-dependent manner, forming N-arachidonoyl phosphatidylethanolamine (N-ArPE), an intermediate. This N-ArPE is then hydrolyzed by a phospholipase D (PLD)-like enzyme to yield anandamide (AEA) (, , ). It is not clear whether the N-acyltransferase (NAT) or the N-acylphosphatidylethanolamine-specific phospholipase D (NAPE-PLD) controls the rate-limiting step of AEA synthesis (, , ). NAPE-PLD knockout mice exhibit normal AEA biosynthesis, suggesting the involvement of other enzymes (). Another pathway that regulates the conversion of NAPE into 2-lysol-NAPEs by the activity of secretory PLA2 (sPLA2) has also been proposed. 2-Lysol-NAPEs by the action of selective lysophospholipase D (lyso-PLD) () is then converted into N-acyl-ethanolamides, including AEA. 2-Lysol-NAPEs, through the action of abhydrolase domain 4 (ABHD4) (), are turned into glycero-p-AEA, which is then converted by glycerol phosphodiesterase (GDE1) () into AEA. A recent study using mouse brain and RAW264.7 macrophages proposed the existence of an analogous pathway where NAPE converted into pAEA by the action of PLC. The pAEA is subsequently dephosphorylated by a protein tyrosine phosphatase (PTPN22) (). As a putative neuromodulator, AEA that is released into the synaptic cleft is expected to be rapidly inactivated. In general, there are two known mechanisms for removing endocannabinoids from the synaptic cleft to ensure rapid signal inactivation: re-uptake or enzymatic degradation. AEA is inactivated by reuptake (, ) via an uncharacterized membrane transport molecule, the ‘AEA membrane transporter’ (AMT) (, , , , , , ), and subsequently, undergoes intracellular enzymatic degradation. FAAH metabolizes AEA to arachidonic acid, and ethanolamine leading to rapid clearance of AEA from extracellular compartments (, ). B. Intracellular Ca2+ initiates 2-AG biosynthesis by activating the process of formation of diacylglycerol (DAG) (, ) in the membrane by stimulating the phosphatidyl-inositol-phospholipase C (PI-PLC) pathway. 2-AG is the product of DAG-lipase (DAGL) acting on DAG (, ). The second route involves hydrolysis of phosphatidylinositol (PI) by phospholipase A1 (PLA1) and hydrolysis of the resultant lyso-PI by a specific lyso-PLC (). 2-AG is also synthesized through the conversion of 2-arachidonyl lysophosphatidic acid (LPA) by phosphatase (). 2-AG activates CB1Rs with greater efficacy than does AEA. Like AEA, 2-AG is inactivated by reuptake (, ) via the AMT (, , , , , , ) and subsequently undergoes intracellular enzymatic degradation (, , ) by monoacylglycerol lipase (MAGL).
